Pathway figure: Metabolic Profiling and Gene Expression Analysis Unveil Differences in Flavonoid and Lipid Metabolisms Between ‘Huapi’ Kumquat (Fortunella crassifolia Swingle) and Its Wild Type
Paper: Metabolic Profiling and Gene Expression Analysis Unveil Differences in Flavonoid and Lipid Metabolisms Between ‘Huapi’ Kumquat (Fortunella crassifolia Swingle) and Its Wild Type. Qiaoli Ma, et al. Front Plant Sci. 2021;12:759968. PMC8675212, F6

Caption: Expression profiles of genes from the glycerophospholipid pathway in the peel and flesh of kumquat fruits. The color scale from green (low) to red (high) represents the values of the log2 ratio (HP/RA) at 90, 150, and 210 DAF. The differentially expressed genes are highlighted in blue. GPAT, glycerol-3-phosphate acyltransferase; LPAAT, Lysophosphatidic acid acyltransferase; PAP, phosphatidate phosphatase; DGK, diacylglycerol kinase; EPT, ethanolaminephosphotransferase; CPT, cholinephosphotransferase; PLA, phospholipase A; PLC, phospholipase C; PLD, phospholipase D; LPCAT, lysophosphatidylcholine acyltransferase; LPEAT, lysophosphatidylethanolamine acyltransferase; DGAT, diacylglycerol O-acyltransferase.
